One subsystem of OptFlux repository model iRsp1095, a genome-scale metabolic model of an organism that the file does not name: 24 reactions.

- ATP + Hexadecanoicacid + CoA -> Diphosphate + AMP + Acyl-CoA in the cytosol. RXN1323, no gene assigned.
- Phosphatidate + CoA <-> 1-Acyl-sn-glycerol3-phosphate + Acyl-CoA in the cytosol. phospholipid/glycerol acyltransferase, no gene assigned.
- sn-Glycerol3-phosphate + Acyl-CoA <-> 1-Acyl-sn-glycerol3-phosphate + CoA in the cytosol. putative glycerol-3-phosphate acyltransferase PlsX, no gene assigned.
- Octadecanoicacid + ATP + CoA -> Diphosphate + AMP + Acyl-CoA in the cytosol. RXN1349, no gene assigned.
- (11E)-Octadecenoicacid + ATP + CoA -> Diphosphate + AMP + Acyl-CoA in the cytosol. RXN1351, no gene assigned.
- (9Z)-Hexadecenoicacid + ATP + CoA -> Diphosphate + AMP + Acyl-CoA in the cytosol. RXN1350, no gene assigned.
- 1,2-Diacyl-sn-glycerol + ATP <-> Phosphatidate + H + ADP in the cytosol. diacylglycerol kinase, no gene assigned.
- Phosphatidate + CTP + H <-> Diphosphate + CDP-diacylglycerol in the cytosol. phosphatidate cytidylyltransferase, no gene assigned.
- CDP-diacylglycerol + H + Phosphatidylglycerol <-> Cardiolipin + CMP in the cytosol. Cardiolipin synthase, no gene assigned.
- CDP-diacylglycerol + sn-Glycerol3-phosphate <-> H + CMP + Phosphatidylglycerophosphate in the cytosol. CDP-diacylglycerol--glycerol-3-phosphate 3-phosphatidyltransferase, no gene assigned.
- H2O + Phosphatidylglycerophosphate -> Orthophosphate + Phosphatidylglycerol in the cytosol. putative phosphatidylglycerophosphatase A, no gene assigned.
- CDP-diacylglycerol + L-Serine <-> Phosphatidylserine + H + CMP in the cytosol. CDP-alcohol phosphatidyltransferase, no gene assigned.
- Phosphatidylserine + H -> Phosphatidylethanolamine + CO2 in the cytosol. phosphatidylserine decarboxylase, no gene assigned.
- H2O + Phosphatidylethanolamine -> Phosphatidate + H + Ethanolamine in the cytosol. phospholipase D/transphosphatidylase, no gene assigned.
- H2O + Phosphatidylcholine <-> Choline + Phosphatidate + H in the cytosol. phospholipase D/transphosphatidylase, no gene assigned.
- Choline + ATP <-> Cholinephosphate + ADP in the cytosol. putative choline kinase, no gene assigned.
- Choline + CDP-diacylglycerol <-> H + CMP + Phosphatidylcholine in the cytosol. CDP-diacylglycerol-choline O-phosphatidyltransferase, no gene assigned.
- S-Adenosyl-L-methionine + Phosphatidyl-N-dimethylethanolamine <-> S-Adenosyl-L-homocysteine + Phosphatidylcholine in the cytosol. phosphatidylethanolamine N-methyltransferase / phosphatidyl-N-methylethanolamine N-methyltransferase, no gene assigned.
- 3 S-Adenosyl-L-methionine + Diacylglycerylhomoserine <-> Diacylglyceryl-N,N,N-trimethylhomoserine + 3 S-Adenosyl-L-homocysteine in the cytosol. S-adenosylmethionine-diacylgycerolhomoserine-N-methlytransferase, no gene assigned.
- S-Adenosyl-L-methionine + Phosphatidylethanolamine <-> S-Adenosyl-L-homocysteine + Phosphatidyl-N-methylethanolamine in the cytosol. phosphatidylethanolamine N-methyltransferase / phosphatidyl-N-methylethanolamine N-methyltransferase, no gene assigned.
- S-Adenosyl-L-methionine + Phosphatidyl-N-methylethanolamine <-> Phosphatidyl-N-dimethylethanolamine + S-Adenosyl-L-homocysteine in the cytosol. phosphatidylethanolamine N-methyltransferase / phosphatidyl-N-methylethanolamine N-methyltransferase, no gene assigned.
- ATP + Glycerol <-> H + sn-Glycerol3-phosphate + ADP in the cytosol. glycerol kinase, no gene assigned.
- FAD + sn-Glycerol3-phosphate <-> Glyceronephosphate + FADH2 in the cytosol. glycerol-3-phosphate dehydrogenase, no gene assigned.
- 1,2-Diacyl-sn-glycerol + S-Adenosyl-L-methionine <-> Diacylglycerylhomoserine + 5'-Methylthioadenosine in the cytosol. S-adenosylmethionine-diacylglycerol 3-amino-3-carboxypropyl transferase, no gene assigned.

Subsystem: Glycerophospholipid metabolism